A tailoring enzyme of natural product biosynthesis.

Cofactors: Heme, Fe
Cytochrome P450 with cyclization activity

Reaction 1: cyclization. Formation of tricyclic terpene skeleton by intramolecular cyclization.
  C=C(C)[C@@H]1CC[C@H](C)[C@H]2CC/C(C)=C/CC/C(C)=C/[C@H]21 => C=C1CCC2=C(C)CC[C@H]3[C@H]([C@@H]12)[C@H](C(=C)C)CC[C@@H]3C (Cyclization of benditerpe-2,6,15-triene into arida-3,6-15-triene) [intermediate]
  reaction SMARTS: [CH2:1]=[C:2]([C@H:4]1[C@H:20]2[C@H:9]([CH2:10][CH2:11][C:12](=[CH:14][CH2:15][CH2:16][C:17](=[CH:19]2)[CH3:18])[CH3:13])[C@@H:7]([CH3:8])[CH2:6][CH2:5]1)[CH3:3]>>[CH2:19]=[C:17]1[C@H:18]2[C:14](=[C:12]([CH2:11][CH2:10][C@@H:9]3[C@@H:7]([CH3:8])[CH2:6][CH2:5][C@@H:4]([C:2]([CH3:3])=[CH2:1])[C@@H:20]32)[CH3:13])[CH2:15][CH2:16]1
  evidence: Heterologous expression, In vitro assay, Knock-out studies; doi:10.1002/anie.202312490

References: doi:10.1002/anie.202312490

The enzyme is AriF, Cytochrome P450 (MITE MITE0000332; uniprot A0A1I5P2L5, genpept SFP28100.1).